MNXR151304: UDP-L-rhamnose:luteolin-7-O-beta-D-glucoside 2''-O-alpha-L-rhamnosyltransferase

Reaction: UDP + luteolin 7-O-neohesperidoside = UDP-beta-L-rhamnose + luteolin 7-O-beta-D-glucoside
Mass and charge balanced.
Compounds:
- UDP (MNXM1102128; chebi:58223), C9H11N2O12P2, charge -3, SMILES O=C1C=CN([C@@H]2O[C@H](COP(=O)([O-])OP(=O)([O-])[O-])[C@@H](O)[C@H]2O)C(=O)N1
- luteolin 7-O-neohesperidoside (MNXM60650; chebi:31788), C27H30O15, charge 0, SMILES C[C@@H]1O[C@@H](O[C@H]2[C@H](OC3=CC4=C(C(=O)C=C(C5=CC(O)=C(O)C=C5)O4)C(O)=C3)O[C@H](CO)[C@@H](O)[C@@H]2O)[C@H](O)[C@H](O)[C@H]1O
- UDP-beta-L-rhamnose (MNXM1104675; chebi:83836), C15H22N2O16P2, charge -2, SMILES C[C@@H]1O[C@H](OP(=O)([O-])OP(=O)([O-])OC[C@H]2O[C@@H](N3C=CC(=O)NC3=O)[C@H](O)[C@@H]2O)[C@H](O)[C@H](O)[C@H]1O
- luteolin 7-O-beta-D-glucoside (MNXM733766; chebi:77791), C21H19O11, charge -1, SMILES O=C1C=C(C2=CC(O)=C(O)C=C2)OC2=CC(O[C@@H]3O[C@H](CO)[C@@H](O)[C@H](O)[C@H]3O)=CC([O-])=C12
EC numbers: 2.4.1.236 (flavanone 7-O-glucoside 2''-O-beta-L-rhamnosyltransferase)

The same reaction in each source database:
- KEGG R06829 (UDP-L-rhamnose:luteolin-7-O-beta-D-glucoside 2''-O-alpha-L-rhamnosyltransferase): Luteolin 7-O-beta-D-glucoside + UDP-L-rhamnose <=> Scolymoside + UDP
- MetaCyc RXN-5004: UDP-beta-L-rhamnose + luteolin 7-O-beta-D-glucoside => luteolin 7-O-neohesperidoside + UDP + H+
- ModelSEED rxn04644 (UDP-L-rhamnose:luteolin-7-O-beta-D-glucoside 2''-O-alpha-L-rhamnosyltransferase; 2''-O-beta-L-rhamnosyltransferase; R06829; UDP-L-rhamnose:flavanone-7-O-glucoside; flavanone 7-O-glucoside 2''-O-beta-L-rhamnosyltransferase): UDP-L-rhamnose + Luteolin 7-O-glucoside = UDP + Scolymoside
